References for The Artificial Signal Transduction System (AISTS) Family (TC 1.D.333)

Yang, Q., Z. Guo, H. Liu, R. Peng, L. Xu, C. Bi, Y. He, Q. Liu, and W. Tan. (2021). A Cascade Signaling Network between Artificial Cells Switching Activity of Synthetic Transmembrane Channels. J. Am. Chem. Soc. 143: 232-240.